MNXR131149: reaction in the MetaNetX namespace

Reaction: 2 NADH (MNXM10) + N-Octanoyl-D-erythro-sphinganine (MNXM168579) + O2 (MNXM735438) = N-octanoylsphing-4-enine (MNXM147181) + 2 NAD(+) (MNXM8) + 2 H2O (WATER)
Not balanced or not checked.
Compounds:
- NADH (MNXM10; chebi:57945), C21H27N7O14P2, charge -2, SMILES NC(=O)C1=CN([C@@H]2O[C@H](COP(=O)([O-])OP(=O)([O-])OC[C@H]3O[C@@H](N4C=NC5=C4N=CN=C5N)[C@H](O)[C@@H]3O)[C@@H](O)[C@H]2O)C=CC1
- N-Octanoyl-D-erythro-sphinganine (MNXM168579; sabiorkM:27470)
- O2 (MNXM735438; chebi:15379), O2, charge 0, SMILES O=O
- N-octanoylsphing-4-enine (MNXM147181; chebi:45815), C26H51NO3, charge 0, SMILES CCCCCCCCCCCCC/C=C/[C@@H](O)[C@H](CO)NC(=O)CCCCCCC
- NAD(+) (MNXM8; chebi:57540), C21H26N7O14P2, charge -1, SMILES NC(=O)C1=CC=C[N+]([C@@H]2O[C@H](COP(=O)([O-])OP(=O)([O-])OC[C@H]3O[C@@H](N4C=NC5=C4N=CN=C5N)[C@H](O)[C@@H]3O)[C@@H](O)[C@H]2O)=C1
- H2O (WATER; mnx:WATER), H2O, charge 0, SMILES [H]O[H]
EC numbers: 1.14

The same reaction in each source database:
- SABIO-RK 12198: 2 NADH + O2 + N-Octanoyl-D-erythro-sphinganine = 2 NAD+ + 2 H2O + N-Octanoyl-D-erythro-sphingosine
